# Rotavirus nonstructural protein 1-1
KEGG ortholog K24592
Symbol: NSP1-1

Functional classification:
* KEGG Orthology (KO) > Brite Hierarchies > Viral protein families > Viral proteins
* KEGG Orthology (KO) > Brite Hierarchies > Viral protein families > Viral fusion proteins
* Viral proteins > dsRNA viruses > Rotavirus
* Viral fusion proteins > Class IV fusion proteins > Reoviridae

References:
* Ahmed MU et al. Genetic analysis of group B human rotaviruses detected in Bangladesh in 2000 and 2001. J Med Virol 72:149-55 (2004) PMID:14635024
* Diller JR et al. Rotavirus Species B Encodes a Functional Fusion-Associated Small Transmembrane Protein. J Virol 93:e00813-19 (2019) PMID:31375572
